Pathway figure: Degradation and down-regulation pathways containing alternative paths to HIV-1 targeted paths
Paper: Alternative paths in HIV-1 targeted human signal transduction pathways. Sivaraman Balakrishnan, et al. BMC Genomics. 2009;10(Suppl 3):S30-S30. PMC2788384, F5

Caption: Degradation and down-regulation pathways containing alternative paths to HIV-1 targeted paths. A. Ubiquitin dependent degradation of cyclin D1. The colored circle represents the proteasome complex. B. Vif-mediated degradation of Apobec3g. The same proteasome complex shown in A is part of this pathway also. This is an HIV-1 specific pathway as per its listing in the pathway database, and thus already contains HIV-1 proteins as part of the pathway. C. EGFR down-regulation. Here, down-regulation is achieved via internalization. The color coding is as follows: Purple - HIV target (according to G1, except in the cholesterol one where the purple is according to predictions). Blue - si-RNA, Red - Drug Target, Yellow - All 3, Green - si-RNA and Drug, Target, Silver - Drug Target and Group 1, Brown - siRNA and Group 1.
